Organism: Homo sapiens
Type: enzyme
EC: 2.4.1.221
Location: Endoplasmic reticulum
General function: Involved in peptide-O-fucosyltransferase activity
Specific function: Catalyzes the reaction that attaches fucose through an O-glycosidic linkage to a conserved serine or threonine residue in thrombospondin type 1 repeats
Domains: O-FucT (PF10250)

Associated metabolites:
Guanosine diphosphate

References:
PMID 15489334, PMID 17974005, PMID 10830953, PMID 10231032, PMID 15233996, PMID 12966037, PMID 16464858

Protein: GDP-fucose protein O-fucosyltransferase 2 (gene POFUT2, UniProt Q9Y2G5, HMDBP10687, locus 21q22.3); also called O-FucT-2, Peptide-O-fucosyltransferase 2